MNXR131307: carboxylesterase

Reaction: L-aspartate (MNXM1364497) + floxuridine (MNXM6122) = 3'-L-Aspartyl-floxuridine (MNXM166054) + H2O (WATER)
Not balanced or not checked.
Compounds:
- L-aspartate (MNXM1364497; chebi:29991), C4H6NO4, charge -1, SMILES [NH3+][C@@H](CC(=O)[O-])C(=O)[O-]
- floxuridine (MNXM6122; chebi:60761), C9H11FN2O5, charge 0, SMILES O=C1NC(=O)N([C@H]2C[C@H](O)[C@@H](CO)O2)C=C1F
- 3'-L-Aspartyl-floxuridine (MNXM166054; sabiorkM:27707)
- H2O (WATER; mnx:WATER), H2O, charge 0, SMILES [H]O[H]
EC numbers: 3.1.1.1 (carboxylesterase)

The same reaction in each source database:
- SABIO-RK 12417: H2O + 3'-L-Aspartyl-floxuridine = L-Aspartate + 5-Fluorodeoxyuridine
